Caption: Synthetic Lethality of PARP-inhibitors in BRCA Tumors. Poly(ADP-ribose) polymerases (PARPs) repair DNA SSBs through the BER pathway. PARP inhibitors, such as olaparib, prevent repair of the SSBs, resulting in the generation of DNA DSBs. Cancer cells with a deficient homologous recombination (BRCA1/BRCA2 mutations) required for the repair of the DSBs do not compensate for the increased DNA damage caused by the inhibition of PARP enzymes and appear to be especially sensitive to treatment with these drugs
Paper: Use of poly ADP-ribose polymerase [PARP] inhibitors in cancer cells bearing DDR defects: the rationale for their inclusion in the clinic. Aniello Cerrato, et al. J Exp Clin Cancer Res. 2016;35:179. PMC5123312, Fig. 2
Pathway figure: Synthetic Lethality of PARP-inhibitors in BRCA Tumors
